Enterobacterial common antigen biosynthesis in Salmonella typhimurium (strain LT2 / SGSC1412 / ATCC 700720)

Class: Bacterial outer membrane biogenesis

Member: Undecaprenyl-phosphate alpha-N-acetylglucosaminyl 1-phosphate transferase, gene wecA (STM3918), UniProt Q9L6R7, EC 2.7.8.33
  di-trans,octa-cis-undecaprenyl phosphate + UDP-N-acetyl-alpha-D-glucosamine = N-acetyl-alpha-D-glucosaminyl-di-trans,octa-cis-undecaprenyl diphosphate + UMP [RHEA:28090]
  Cofactors: Mg(2+), Mn(2+)
  Regulation: Inhibited by tunicamycin.
  Location: Cell inner membrane; Multi-pass membrane protein
  Evidence for the pathway: by sequence model
Member: UDP-N-acetylglucosamine 2-epimerase, gene wecB (STM3920), UniProt Q9L6R5, EC 5.1.3.14
  UDP-N-acetyl-alpha-D-glucosamine = UDP-N-acetyl-alpha-D-mannosamine [RHEA:17213]
  Location: Cytoplasm
  Function: Catalyzes the reversible epimerization at C-2 of UDP-N-acetylglucosamine (UDP-GlcNAc) and thereby provides bacteria with UDP-N-acetylmannosamine (UDP-ManNAc), the activated donor of ManNAc residues.
  Evidence for the pathway: by sequence model
Member: UDP-N-acetyl-D-mannosamine dehydrogenase, gene wecC (STM3921), UniProt Q9L6R4, EC 1.1.1.336
  UDP-N-acetyl-alpha-D-mannosamine + 2 NAD(+) + H2O = UDP-N-acetyl-alpha-D-mannosaminouronate + 2 NADH + 3 H(+) [RHEA:25780]
  Function: Catalyzes the four-electron oxidation of UDP-N-acetyl-D-mannosamine (UDP-ManNAc), reducing NAD(+) and releasing UDP-N-acetylmannosaminuronic acid (UDP-ManNAcA).
  Evidence for the pathway: by sequence model
Member: TDP-N-acetylfucosamine:lipid II N-acetylfucosaminyltransferase, gene wecF (STM3927), UniProt Q9L6Q8, EC 2.4.1.325
  beta-D-ManNAcA-(1->4)-alpha-D-GlcNAc-di-trans,octa-cis-undecaprenyl diphosphate + dTDP-4-acetamido-4,6-dideoxy-alpha-D-galactose = alpha-D-FucNAc4-(1->4)-beta-D-ManNAcA-(1->4)-D-GlcNAc-undecaprenyl diphosphate + dTDP + H(+) [RHEA:28759]
  Location: Cell inner membrane; Peripheral membrane protein
  Function: Catalyzes the synthesis of Und-PP-GlcNAc-ManNAcA-Fuc4NAc (Lipid III), the third lipid-linked intermediate involved in ECA synthesis.
  Evidence for the pathway: by sequence model
Member: UDP-N-acetyl-D-mannosaminuronic acid transferase, gene wecG (STM3929), UniProt P37457, EC 2.4.1.180
  UDP-N-acetyl-alpha-D-mannosaminouronate + N-acetyl-alpha-D-glucosaminyl-di-trans,octa-cis-undecaprenyl diphosphate = beta-D-ManNAcA-(1->4)-alpha-D-GlcNAc-di-trans,octa-cis-undecaprenyl diphosphate + UDP + H(+) [RHEA:28366]
  Function: Catalyzes the synthesis of Und-PP-GlcNAc-ManNAcA (Lipid II), the second lipid-linked intermediate involved in enterobacterial common antigen (ECA) synthesis.
  Evidence for the pathway: by sequence model
Member: Probable ECA polymerase, gene wzyE (STM3928), UniProt P37458
  Location: Cell inner membrane; Multi-pass membrane protein
  Function: Probably involved in the polymerization of enterobacterial common antigen (ECA) trisaccharide repeat units.
  Evidence for the pathway: by sequence model
Member: ECA polysaccharide chain length modulation protein, gene wzzE (STM3919), UniProt O33789
  Location: Cell inner membrane; Multi-pass membrane protein
  Function: Modulates the polysaccharide chain length of enterobacterial common antigen (ECA).
  Evidence for the pathway: by sequence model
